GCLC: pathway-derived functional interactions
Reactome functional interaction network. Organism: Homo sapiens.

- GCLC is acted on by [expression control] MEF2C, NFKB1, SP1, SPI1, SRF.
- GCLC is functionally linked, without direction, to [same complex] GCLM.